# ANKRD52-PPP6C-PPP6R1 complex

Organism: Homo sapiens
Source: CORUM
Cell line: HeLa cells, HEK293 cells
Purification: coimmunoprecipitation; cosedimentation through density gradient
Reference: PMID 18186651

Subunits (3):
- ANKRD52 (ankyrin repeat domain 52): Serine/threonine-protein phosphatase 6 regulatory ankyrin repeat subunit C
- PPP6R1 (protein phosphatase 6 regulatory subunit 1): Serine/threonine-protein phosphatase 6 regulatory subunit 1
- PPP6C (protein phosphatase 6 catalytic subunit): Serine/threonine-protein phosphatase 6 catalytic subunit
